Pathway: lipoprotein biosynthesis (signal peptide cleavage)
Organism: Treponema denticola (strain ATCC 35405 / DSM 14222 / CIP 103919 / JCM 8153 / KCTC 15104)

Class: Protein modification

Member: Lipoprotein signal peptidase, gene lspA (TDE_2615), UniProt Q73JG0, EC 3.4.23.36
  Release of signal peptides from bacterial membrane prolipoproteins. Hydrolyzes -Xaa-Yaa-Zaa-|-(S,diacylglyceryl)Cys-, in which Xaa is hydrophobic (preferably Leu), and Yaa (Ala or Ser) and Zaa (Gly or Ala) have small, neutral side chains.
  Location: Cell inner membrane; Multi-pass membrane protein
  Function: This protein specifically catalyzes the removal of signal peptides from prolipoproteins.
  Evidence for the pathway: by sequence model
